An enzyme

[Reaction]
* 4-hydroxy-2,5-dimethylfuran-3(2H)-one + NADP+ = 4-hydroxy-5-methyl-2-methylenefuran-3(2H)-one + NADPH + H+

[Reactions in KEGG]
* 4-Hydroxy-2,5-dimethylfuran-3(2H)-one + NADP+ <=> 4-Hydroxy-5-methyl-2-methylenefuran-3(2H)-one + NADPH + H+ (R10593)

[Substrates]
* 4-hydroxy-2,5-dimethylfuran-3(2H)-one; NADP+

[Products]
* 4-hydroxy-5-methyl-2-methylenefuran-3(2H)-one; NADPH; H+

This enzyme is 2-methylene-furan-3-one reductase.
EC 1.3.1.105
Class: Oxidoreductases > Acting on the CH-CH group of donors > With NAD+ or NADP+ as acceptor
Systematic name: 4-hydroxy-2,5-dimethylfuran-3(2H)-one:NADP+ oxidoreductase
Also called: FaEO; SIEO; enone oxidoreductase; 4-hydroxy-2,5-dimethylfuran-3(2H)-one:NAD(P)+ oxidoreductase

[Comment]
* The enzyme was dicovered in strawberry (Fragaria x ananassa), where it produces furaneol, one of the major aroma compounds in the fruits. It has also been detected in tomato (Solanum lycopersicum) and pineapple (Ananas comosus). The enzyme can also act on derivatives substituted at the methylene functional group. The enzyme from the yeast Saccharomyces cerevisiae acts on (2E)-2-ethylidene-4-hydroxy-5-methylfuran-3(2H)-one and produces homofuraneol, an important aroma compound in soy sauce and miso. NADPH is the preferred cofactor.

[Orthologs]
* 2-methylene-furan-3-one reductase (EO, FaQR, K18980): Arabidopsis AOR

[History]
* EC 1.3.1.105 created 2013

[References]
* Raab T et al. FaQR, required for the biosynthesis of the strawberry flavor compound 4-hydroxy-2,5-dimethyl-3(2H)-furanone, encodes an enone oxidoreductase. Plant Cell 18:1023-37 (2006) PMID:16517758
* Klein D et al. Functional characterization of enone oxidoreductases from strawberry and tomato fruit. J Agric Food Chem 55:6705-11 (2007) PMID:17636940
* Schiefner A et al. Structural basis for the enzymatic formation of the key strawberry flavor compound 4-hydroxy-2,5-dimethyl-3(2H)-furanone. J Biol Chem 288:16815-26 (2013) PMID:23589283
* Uehara K et al. Identification and characterization of an enzyme involved in the biosynthesis of  the 4-hydroxy-2(or 5)-ethyl-5(or 2)-methyl-3(2H)-furanone in yeast. J Biosci Bioeng 123:333-341 (2017) PMID:27865643
